Atp5po (MGI:MGI:106341)
GO-CAM causal activity model. Organism: Mus musculus.

Other statements:
- Atp5po (located in mitochondrion (part of brain)) [PMID 14651853]
- Atp5po (located in mitochondrion (part of heart)) [PMID 14651853]
- Atp5po (located in mitochondrion (part of liver)) [PMID 14651853]
- Atp5po (located in mitochondrion (part of metanephros)) [PMID 14651853]
- Atp5po (located in mitochondrion) [PMID 18614015]